MMFT-8 (cpd47966) in ModelSEED biochemistry

formula C62H97NO43, charge 0, mass 1544.429; SMILES CO[C@H]1[C@H](O[C@H]2[C@H](O)[C@@H](O)[C@H](Oc3ccc(CC4NC(=O)C(=O)C4(C)C)cc3)O[C@@H]2CO)O[C@H](CO)[C@@H](O[C@@H]2O[C@H](CO)[C@@H](O[C@@H]3O[C@H](CO)[C@@H](O[C@@H]4O[C@H](CO)[C@@H](O[C@@H]5O[C@H](CO)[C@@H](O[C@@H]6O[C@H](CO)[C@@H](O[C@@H]7O[C@H](CO)[C@@H](O)[C@H](O)[C@H]7O)[C@H](O)[C@H]6O)[C@H](O)[C@H]5O)[C@H](O)[C@H]4O)[C@H](O)[C@H]3O)[C@H](O)[C@H]2O)[C@@H]1O; InChIKey NNVHIZCUESTHQU-VVDKBZJPSA-N

Synonyms: [(beta-D-glucosyl)-(1->4)]6-(2-O-methyl-beta-D-glucosyl)-(1->4)-(beta-D-glucosyl)-O-mycofactocinone

MetaCyc CPD-22898

Formed in:
- UDP-glucose + MMFT-7 <=> UDP + H+ + MMFT-8 (rxn60570)
Consumed in:
- UDP-glucose + MMFT-8 <=> UDP + H+ + MMFT-9 (rxn58275)